demethylluteothin O-methyltransferase
KEGG ortholog K23394
Symbol: aurI
EC: 2.1.1.353

Reactions catalysed:
  S-Adenosyl-L-methionine + Demethylluteothin <=> S-Adenosyl-L-homocysteine + Luteothin (R12336)

Functional classification:
  KEGG Orthology (KO) > Not Included in Pathway or Brite > Unclassified: metabolism > Enzymes with EC numbers
  Enzymes > 2. Transferases > 2.1  Transferring one-carbon groups > 2.1.1  Methyltransferases > 2.1.1.353  demethylluteothin O-methyltransferase

Cross-references:
  COG: COG2226

References:
  Muller M et al. Dissection of the late steps in aureothin biosynthesis. Chembiochem 7:37-9 (2006) doi:10.1002/cbic.200500161
